microRNA: hsa-miR-4317
Species: Homo sapiens
Database: DIANA-TarBase

Experimentally supported targets (60):
ABI1, ABLIM1, ACAP2, ARFGAP3, BDKRB2, CBFA2T2, CCDC50, CNKSR3, COL1A1, CYSLTR1, DACH1, DCTN5, DDI2, ECPAS, EIF2AK3, EIF4ENIF1, FBLN7, GMPS, HCFC1, HERC2, HSP90AA1, LMNA, MGAT5, MICAL2, NIPBL,
PDK4, PIGP, POLK, PPP1R10, PRCP, RAB3A, RAB3IP, RCOR3, REL, SELENOI, SF3B3, SIPA1L3, SLC20A1, SLC7A11, SLK, SNAP23, SPRED2, SQSTM1, ST3GAL5, STOX2, TBC1D20, TCEA1, TES, TMEM33, TNRC6A,
TP53I13, TPCN1, TRIM2, TRNP1, TSPYL2, ZBTB11, ZCCHC10, ZFHX3, ZNF512, ZNF92
